Participants:
- oxaloacetate [oxaloacetate(2−)] (inside): CHEBI:16452; formula C4H2O5, charge -2; SMILES O=C([O-])CC(=O)C(=O)[O-]
- sulfate (outside): CHEBI:16189; formula O4S, charge -2; SMILES O=S(=O)([O-])[O-]
- oxaloacetate [oxaloacetate(2−)] (outside): CHEBI:16452; formula C4H2O5, charge -2; SMILES O=C([O-])CC(=O)C(=O)[O-]
- sulfate (inside): CHEBI:16189; formula O4S, charge -2; SMILES O=S(=O)([O-])[O-]
Reaction SMILES (left to right): O=C([O-])CC(=O)C(=O)[O-].O=S(=O)([O-])[O-]>>O=C([O-])CC(=O)C(=O)[O-].O=S(=O)([O-])[O-]
Status: approved, transport across a membrane, chemically balanced.

Enzymes curated in Swiss-Prot (2 proteins, 2 organisms):
- Saccharomyces cerevisiae (strain ATCC 204508 / S288c) (Baker's yeast): OAC1, Mitochondrial oxaloacetate transport protein (P32332; physiological direction left-to-right and right-to-left; experimental; PMID:18682385)
- Schizosaccharomyces pombe (strain 972 / ATCC 24843) (Fission yeast): oac1, Mitochondrial oxaloacetate transport protein (Q9UTN1; physiological direction left-to-right and right-to-left; by similarity)

Literature: PMID:18682385

These participants make up RHEA:76351: oxaloacetate(in) + sulfate(out) = oxaloacetate(out) + sulfate(in)
Specific form of: a dicarboxylate(in) + sulfate(out) = a dicarboxylate(out) + sulfate(in) (RHEA:76595)
